Pathway figure: Simplified schematic of the S
Paper: An Antibiotic That Inhibits a Late Step in Wall Teichoic Acid Biosynthesis Induces the Cell Wall Stress Stimulon in Staphylococcus aureus. Jennifer Campbell, et al. Antimicrob Agents Chemother. 2012 Apr;56(4):1810-1820. PMC3318382, F1
Text mining of the figure suggests these Homo sapiens genes: TRIOBP

Caption: Simplified schematic of the S. aureus WTA biosynthetic pathway. Tunicamycin inhibits TarO and targocil inhibits the transmembrane component (TarG) of the ABC transporter (TarGH) responsible for WTA export. Nonessential early steps in the WTA pathway are indicated by green arrows; essential late steps are indicated by red arrows. Nonessential tailoring steps are omitted for clarity.
